C3 (MGI:MGI:88227)
Organism: Mus musculus
Type: Gene Ontology causal activity model

Annotated activities:
- C3 acts causally upstream of or within complement-dependent cytotoxicity [PMID 25284781]
- C3 acts causally upstream of or within positive regulation of phagocytosis [PMID 11901193]
- C3 acts causally upstream of or within positive regulation of type IIa hypersensitivity [PMID 11901193]
- C3 acts causally upstream of or within complement activation (occurs in plasma) [PMID 18947875]
- C3 acts causally upstream of or within response to bacterium [PMID 23012479]
- C3 acts causally upstream of or within complement activation [PMID 25284781]
- C3 acts causally upstream of or within oviduct epithelium development [PMID 31604923]
- C3 has protein binding; input Cfh [PMID 16023208]
- C3 has protein binding; input Cr2 [PMID 11728339]
Other statements:
- C3 (located in cell surface) [PMID 25284781]
- C3 (located in extracellular region) [PMID 18292556]